beta-lactamase class A SHV
KEGG ortholog K18699
Symbol: blaSHV
EC: 3.5.2.6

[Reactions catalysed]
- Penicillin + H2O <=> Penicilloic acid (R06363)

[Pathways]
- beta-Lactam resistance (map01501)

[Functional classification]
- KEGG Orthology (KO) > Brite Hierarchies > Protein families: signaling and cellular processes > Antimicrobial resistance genes
- Enzymes > 3. Hydrolases > 3.5  Acting on carbon-nitrogen bonds, other than peptide bonds > 3.5.2  In cyclic amides > 3.5.2.6  beta-lactamase
- Antimicrobial resistance genes > Gene variants > beta-Lactamase genes > Class A [MT]
- Antimicrobial resistance: KEGG signatures [br01600.html] > Signature KOs for antimicrobial resistance

[Cross-references]
- COG: COG2367
- GO: 0008800

[References]
- Barthelemy M et al. Complete amino acid sequence of p453-plasmid-mediated PIT-2 beta-lactamase (SHV-1). Biochem J 251:73-9 (1988) PMID:3260490
- Bradford PA. Automated thermal cycling is superior to traditional methods for nucleotide sequencing of bla(SHV) genes. Antimicrob Agents Chemother 43:2960-3 (1999) doi:10.1128/AAC.43.12.2960
- Bradford PA. Extended-spectrum beta-lactamases in the 21st century: characterization, epidemiology, and detection of this important resistance threat. Clin Microbiol Rev 14:933-51, table of contents (2001) doi:10.1128/CMR.14.4.933-951.2001
